Equation: (2E,6E)-farnesyl diphosphate = (-)-5-epi-eremophilene + diphosphate
Participants:
- (2E,6E)-farnesyl diphosphate [2-trans,6-trans-farnesyl diphosphate(3−)]: CHEBI:175763; formula C15H25O7P2, charge -3; SMILES CC(C)=CCC/C(C)=C/CC/C(C)=C/COP(=O)([O-])OP(=O)([O-])[O-]
- (-)-5-epi-eremophilene [(−)-5-epi-eremophilene]: CHEBI:142537; formula C15H24, charge 0; SMILES C=C(C)[C@@H]1CCC2=CCC[C@H](C)[C@]2(C)C1
- diphosphate [diphosphate(3−)]: CHEBI:33019; formula HO7P2, charge -3; SMILES O=P([O-])([O-])OP(=O)([O-])O
Reaction SMILES (left to right): CC(C)=CCC/C(C)=C/CC/C(C)=C/COP(=O)([O-])OP(=O)([O-])[O-]>>C=C(C)[C@@H]1CCC2=CCC[C@H](C)[C@]2(C)C1.O=P([O-])([O-])OP(=O)([O-])O
Status: approved, chemically balanced.

Enzymes curated in Swiss-Prot (3 proteins, 1 organisms):
- Salvia miltiorrhiza (Chinese sage): STPS2 (A0A1W6GW06; physiological direction left-to-right; experimental; PMID:28487717); STPS3 (A0A1W6GW18; physiological direction left-to-right; experimental; PMID:28487717); STPS1 (A0A1W6GW32; physiological direction left-to-right; experimental; PMID:28487717)

Literature: PMID:28487717

Enzyme classification: EC 4.2.3.199, (-)-5-epieremophilene synthase
Cross-references: MetaCyc RXN-20044; KEGG R12261
Rhea entry RHEA:58168.
